Coenzyme A biosynthesis in Chlamydia trachomatis serovar D (strain ATCC VR-885 / DSM 19411 / UW-3/Cx)

Class: Cofactor biosynthesis

Sub-pathway: CoA from (R)-pantothenate
Step 5 of 5: Dephospho-CoA kinase, gene coaE (CT_492), UniProt O84499, EC 2.7.1.24
  3'-dephospho-CoA + ATP = ADP + CoA + H(+) [RHEA:18245]
  Location: Cytoplasm
  Function: Catalyzes the phosphorylation of the 3'-hydroxyl group of dephosphocoenzyme A to form coenzyme A.
  Evidence for the pathway: by sequence model
